Automatic matches of the figure's words to Homo sapiens gene names (unchecked): PDC, TLR7, HIF1A, IRF7, IL6, TNF, TLR9, PPARA, IFNAR1, IFNAR2

Caption: ( A) The endosomal TLR7 pathway in human blood-derived PDC promotes early glycolysis (within minutes following TLR7 triggering; green font and green arrows), as attested by increased ECAR (extracellular acidification rate; a reflection of lactate excretion). This implicates the HIF-1α molecule that increases the GLUT1 glucose transporter expression allowing extracellular glucose entry. HIF-1α stimulates some enzymes involved in glycolysis (HK or PFK). Glycolysis in human PDC is required for TLR7-induced type I IFN production. A potential link with the activation of the mTORC1 complex (orange arrows) can be seen, since this complex is activated by the endosomal TLR7 pathway and induces HIF-1α in human PDC. Inhibitors of mTORC1 (RAP.), of TLR7 signaling (chlor.), and of glycolysis (2-DG) are written in blue font. All these inhibitors block TLR7-induced type I IFN production. ( B) The TLR9 pathway in mouse bone marrow-derived PDC promotes late glycolysis (after 24 hours) (grey font and grey arrows) via a type I IFN/IFNAR loop (violet arrows). Through this loop, the TLR9 pathway also promotes fatty acid synthesis, FAO coupled with OXPHOS to generate ATP in a PPARα-dependent mechanism (violet font and violet arrows). This TLR9 pathway implicates the activation of mTORC1 in mouse PDC (orange arrows, as depicted in ). Specific inhibitors of fatty acid synthesis (C75), pyruvate entry in the mitochondrion (UK5099), TCA cycle (TOFA) or FAO (etoxomir) are written in blue font and have been used to demonstrate the promotion of fatty acid synthesis, FAO and OXPHOS in TLR9-induced type I IFN production, respectively. For more details, please refer to the main text. Abbreviations (not defined in the main text): HK, hexokinase; PFK, phosphofructokinase; RAP., rapamycin; chlor., chloroquine.
Paper: Recent insights into the implications of metabolism in plasmacytoid dendritic cell innate functions: Potential ways to control these functions. Philippe Saas, et al. F1000Res. 2017;6:456. PMC5437952, F2
Pathway figure: Metabolic changes in plasmacytoid dendritic cells (PDC) providing energy and affecting their innate immune functions: glycolysis versus fatty acid oxidation coupled with OXPHOS
